Alkane degradation in Pseudomonas aeruginosa (strain ATCC 15692 / DSM 22644 / CIP 104116 / JCM 14847 / LMG 12228 / 1C / PRS 101 / PAO1)

Class: Hydrocarbon metabolism

Member: Alkane 1-monooxygenase 1, gene alkB1 (PA2574), UniProt Q9I0R2, EC 1.14.15.3
  octane + 2 reduced [rubredoxin] + O2 + 2 H(+) = 2 oxidized [rubredoxin] + octan-1-ol + H2O [RHEA:19341] PMID:14574114
  Cofactors: Fe(3+)
  Location: Cell inner membrane; Multi-pass membrane protein
  Function: Catalyzes the hydroxylation of n-alkanes in the presence of a NADH-rubredoxin reductase and rubredoxin. It preferably hydroxylases C16-C24 hydrocarbons.
Member: Alkane 1-monooxygenase 2, gene alkB2 (PA1525), UniProt Q6H941, EC 1.14.15.3
  octane + 2 reduced [rubredoxin] + O2 + 2 H(+) = 2 oxidized [rubredoxin] + octan-1-ol + H2O [RHEA:19341] PMID:14574114
  Cofactors: Fe(3+)
  Location: Cell inner membrane; Multi-pass membrane protein
  Function: Catalyzes the hydroxylation of n-alkanes in the presence of a NADH-rubredoxin reductase and rubredoxin. It preferably hydroxylases C12-C20 hydrocarbons.
Member: Rubredoxin-NAD(+) reductase, gene alkT (PA5349), UniProt Q9HTK9, EC 1.18.1.1
  2 reduced [rubredoxin] + NAD(+) + H(+) = 2 oxidized [rubredoxin] + NADH [RHEA:18597]
  Cofactors: FAD
  Location: Cytoplasm
  Function: Involved in the hydrocarbon hydroxylating system, which transfers electrons from NADH to rubredoxin reductase and then through rubredoxin to alkane 1 monooxygenase.
Member: Rubredoxin-1, gene rubA1 (PA5351), UniProt Q9HTK7
  Cofactors: Fe(3+)
  Location: Cytoplasm
  Function: Involved in the hydrocarbon hydroxylating system, which transfers electrons from NADH to rubredoxin reductase and then through rubredoxin to alkane 1 monooxygenase.
Member: Rubredoxin-2, gene rubA2 (PA5350), UniProt Q9HTK8
  Cofactors: Fe(3+)
  Location: Cytoplasm
  Function: Involved in the hydrocarbon hydroxylating system, which transfers electrons from NADH to rubredoxin reductase and then through rubredoxin to alkane 1 monooxygenase.
